Target: LINC03040
Organism: Homo sapiens
Identifier: Q8N319
Protein name: Uncharacterized protein LINC03040

Regulation collected from pathway and interaction resources:
- AR (Androgen receptor) regulates transcription of LINC03040 [HTRIdb; PMID 20610535]
- HIF1A (Hypoxia-inducible factor 1-alpha) regulates transcription of LINC03040 [HTRIdb; PMID 19828020]

Intercellular roles and location: intracellular